TERF1 (telomeric repeat binding factor (NIMA-interacting) 1)
Signalling relations curated in SPIKE. Organism: Homo sapiens.

Member of: TRF1 complex (complex)
Upstream: NSMCE2 activates (+) TERF1 by sumoylation [De Piccoli 2009, PMID 19308705]
Upstream: ATM regulates (effect not stated) TERF1 by phosphorylation. TERF1 is Pin2 Ser219. [Kishi S 2001, PMID 11375976]
Interacts with: PINX1 [PMID 11701125]; SMAD9 (Y2H) [PMID 15231748]; ATM (Y2H) [PMID 17145710]; SH3GL3 (IP) [PMID 16169070, 16713569]; BRAF (Y2H) [PMID 20936779]; CAPNS1 (IP) [PMID 16169070]; ABL1 (Y2H) [PMID 17145710]; STAG1 (IP) [PMID 17962804]; MAPRE1 (Y2H) [PMID 11701125, 17145710]; YWHAG (Y2H) [PMID 20936779]; ZBTB16 (IP) [PMID 16169070]; TINF2 (IP) [PMID 11701125, 15383534, 16169070]; DLG5 (IP) [PMID 16169070]; POT1 (Y2H) [PMID 17145710]; ORC2 [PMID 16799465]; GIT1 (IP) [PMID 16169070]; FBXO4 (Y2H) [PMID 17145710]; TERF1 (Y2H) [PMID 11701125]; TERF1 (Y2H) [PMID 11701125]; ZHX1 (IP) [PMID 16713569]; NME1 (Y2H) [PMID 11701125]; BLM (Y2H) [PMID 15229185, 17145710]; PFN2 (IP) [PMID 16169070]; UTP14A (IP) [PMID 16169070]